Ortholog: protein kinase C-binding protein NELL
KEGG ortholog K24342
Symbol: NELL

[Functional classification]
* KEGG Orthology (KO) > Brite Hierarchies > Protein families: signaling and cellular processes > Domain-containing proteins not elsewhere classified
* Domain-containing proteins not elsewhere classified > Laminin domain-containing proteins > Laminin G domain-containing proteins

[Genes in model organisms]
* Homo sapiens (human): NELL1, NELL2
* Mus musculus (house mouse): Nell1, Nell2
* Rattus norvegicus (rat): Nell1, Nell2
* Danio rerio (zebrafish): nell2b, nell2a

[References]
* Watanabe TK et al. Cloning and characterization of two novel human cDNAs (NELL1 and NELL2) encoding proteins with six EGF-like repeats. Genomics 38:273-6 (1996) PMID:8975702
